linoleate biosynthesis III (cyanobacteria) (MetaCyc pathway; reactions matched in BKMS-react)

1. 1-oleoyl 2-acyl-sn-glycerol 3-phosphate + reduced ferredoxin [iron-sulfur] cluster + dioxygen + H+ = 1-linoleoyl 2-acyl-sn-glycerol 3-phosphate + oxidized ferredoxin [iron-sulfur] cluster + H2O
   enzyme: sn-1 oleoyl-lipid 12-desaturase (EC 1.14.19.45)
   note: natural substrates, generic, protein
   ids: MetaCyc RXN-16068
Gene names in square brackets are Swiss-Prot proteins with that EC number.